MNXR144606: R07737

Reaction: (3R)-vestitone (MNXM729355) = (3R,4R)-7,2'-dihydroxy-4'-methoxyisoflavanol (MNXM739657)
Not balanced or not checked.
Compounds:
- (3R)-vestitone (MNXM729355; chebi:16786), C16H14O5, charge 0, SMILES COC1=CC(O)=C([C@@H]2COC3=CC(O)=CC=C3C2=O)C=C1
- (3R,4R)-7,2'-dihydroxy-4'-methoxyisoflavanol (MNXM739657; chebi:72646), C16H16O5, charge 0, SMILES COC1=CC(O)=C([C@@H]2COC3=CC(O)=CC=C3[C@@H]2O)C=C1

The same reaction in each source database:
- ModelSEED rxn07551 (R07737): 2 H+ + Vestitone = DMI
